The shared targets and pathways in Yu Ping Feng
YaTCM: Yet another Traditional Chinese Medicine Database for Drug Discovery. Baiqing Li, et al. Comput Struct Biotechnol J. 2018;16:600-610. PMC6280608, Supplementary Fig. S2

The shared targets and pathways in Yu Ping Feng. Clicking the edge between any two herbs will lead to three function links: a list of shared therapeutic targets (arrow 1), a list of common KEGG pathways (arrow 2), and a list of therapeutic targets that were appeared only in common KEGG pathway (arrow 3)

Possible Homo sapiens genes, matched automatically to the figure's text: SHD, LAT, APP
